MNXR177510: benzylamine oxidase (incorrect)

Reaction: Aldehydes (MNXM491164) + NH4(+) (MNXM729302) + H2O2 (MNXM732620) = Primary-Amines (MNXM680780) + O2 (MNXM735438) + H2O (WATER)
Not balanced or not checked.
Compounds:
- Aldehydes (MNXM491164; seedM:cpd22319), CHO*, charge 0, SMILES [*]C([H])=O
- NH4(+) (MNXM729302; chebi:28938), H4N, charge 1, SMILES [H][N+]([H])([H])[H]
- H2O2 (MNXM732620; chebi:16240), H2O2, charge 0, SMILES [H]OO[H]
- Primary-Amines (MNXM680780; seedM:cpd27915), CH5N*, charge 1, SMILES [*]C([H])([H])[N+]([H])([H])[H]
- O2 (MNXM735438; chebi:15379), O2, charge 0, SMILES O=O
- H2O (WATER; mnx:WATER), H2O, charge 0, SMILES [H]O[H]
EC numbers: 1.4.3.21 (primary-amine oxidase)

The same reaction in each source database:
- ModelSEED rxn25689 (benzylamine oxidase (incorrect); CAO (ambiguous); Cu-amine oxidase (ambiguous); Cu-containing amine oxidase (ambiguous); RXN-9597.c; SSAO (ambiguous); amine oxidase (ambiguous); amine oxidase (copper-containing); amine oxidase (pyridoxal containing) (incorrect); copper amine oxidase (ambiguous); diamine oxidase (incorrect); diamino oxhydrase (incorrect); histamine deaminase (ambiguous); histamine oxidase (ambiguous); monoamine oxidase (ambiguous); plasma monoamine oxidase (ambiguous); polyamine oxidase (ambiguous); primary-amine oxidase; primary-amine:oxygen oxidoreductase (deaminating); semicarbazide-sensitive amine oxidase (ambiguous)): H2O + O2 + Primary-Amines = NH3 + H2O2 + Aldehydes
- ModelSEED rxn25690 (benzylamine oxidase (incorrect); CAO (ambiguous); Cu-amine oxidase (ambiguous); Cu-containing amine oxidase (ambiguous); RXN-9597.p; SSAO (ambiguous); amine oxidase (ambiguous); amine oxidase (copper-containing); amine oxidase (pyridoxal containing) (incorrect); copper amine oxidase (ambiguous); diamine oxidase (incorrect); diamino oxhydrase (incorrect); histamine deaminase (ambiguous); histamine oxidase (ambiguous); monoamine oxidase (ambiguous); plasma monoamine oxidase (ambiguous); polyamine oxidase (ambiguous); primary-amine oxidase; primary-amine:oxygen oxidoreductase (deaminating); semicarbazide-sensitive amine oxidase (ambiguous)): H2O + O2 + Primary-Amines = NH3 + H2O2 + Aldehydes
- ModelSEED rxn42275: H2O + O2 + Primary-Amines = H2O2 + NH4+ + Aldehydes
